MNXR182784: TrnRxn_cpd30719

Reaction: pentasodium tripolyphosphate (MNXM588959) [side 1] = pentasodium tripolyphosphate (MNXM588959) [side 2]
Mass and charge balanced. Transport between compartments.

The same reaction in each source database:
- ModelSEED rxn39179 (TrnRxn_cpd30719): pentasodium tripolyphosphate [inside] = pentasodium tripolyphosphate [outside]
